ModelSEED biochemistry: EC 7.4.2

10 reactions.

D-methionine transport via ABC system (rxn05183): H2O [inside] + ATP [inside] + D-Methionine [outside] => ADP [inside] + Phosphate [inside] + H+ [inside] + D-Methionine [inside]. EC 7.4.2.j; dG'0 -6.3 +/- 0.1 kcal/mol (eQuilibrator); MetaCyc TRANS-RXN0-202; BiGG METDabc, METDabcpp; Rhea 29767, 29768, 29769, 29770; also called D-Methionine-ABC transport; TRANS-RXN0-202.cp; transport of d-methionine (primary active atp)
M-diaminopimelic acid ABC transport (periplasm) (rxn08304): H2O [inside] + ATP [inside] + meso-2,6-Diaminopimelate [outside] => ADP [inside] + Phosphate [inside] + H+ [inside] + meso-2,6-Diaminopimelate [inside]. EC 7.4.2.-; dG'0 -6.3 +/- 0.1 kcal/mol (eQuilibrator); MetaCyc TRANS-RXN-291; BiGG DAPabc, DAPabcpp; also called M-diaminopimelic acid ABC transport
RXN0-11.cp (rxn08676): H2O [inside] + ATP [inside] + GSH [outside] => ADP [inside] + Phosphate [inside] + GSH [inside] + H+ [inside]. EC 7.4.2.i; dG'0 -6.3 +/- 0.1 kcal/mol (eQuilibrator); MetaCyc RXN0-11; BiGG GTHRDabcpp, GTHRDabcv; Rhea 29791, 29792, 29793, 29794; also called Reduced glutathione via ABC system
TRANS-RXN0-202.cp (rxn08910): H2O [inside] + ATP [inside] + D-Methionine [outside] => ADP [inside] + Phosphate [inside] + H+ [inside] + D-Methionine [inside]. EC 7.4.2.j; dG'0 -6.3 +/- 0.1 kcal/mol (eQuilibrator); MetaCyc TRANS-RXN0-202; BiGG METDabc, METDabcpp; Rhea 29767, 29768, 29769, 29770; also called D-Methionine-ABC transport; D-methionine transport via ABC system; transport of d-methionine (primary active atp); obsolete duplicate of rxn05183
M-diaminopimelic acid ABC transport (rxn10145): H2O [inside] + ATP [inside] + meso-2,6-Diaminopimelate [outside] => ADP [inside] + Phosphate [inside] + H+ [inside] + meso-2,6-Diaminopimelate [inside]. EC 7.4.2.-; dG'0 -6.3 +/- 0.1 kcal/mol (eQuilibrator); MetaCyc TRANS-RXN-291; BiGG DAPabc, DAPabcpp; obsolete duplicate of rxn08304
Reduced glutathione via ABC system (vacuolar) (rxn13306): H2O [inside] + ATP [inside] + GSH [outside] => ADP [inside] + Phosphate [inside] + GSH [inside] + H+ [inside]. EC 7.4.2.i; dG'0 -6.3 +/- 0.1 kcal/mol (eQuilibrator); MetaCyc RXN0-11; BiGG GTHRDabcpp, GTHRDabcv; Rhea 29791, 29792, 29793, 29794; also called RXN0-11.cp; Reduced glutathione via ABC system; obsolete duplicate of rxn08676
ABC-8-RXN.cp (rxn27639): H2O [inside] + ATP [inside] + DIPEPTIDES [outside] => ADP [inside] + Phosphate [inside] + H+ [inside] + DIPEPTIDES [inside]. EC 7.4.2.l; dG'0 -6.3 +/- 0.1 kcal/mol (eQuilibrator); MetaCyc ABC-8-RXN
unnamed reaction (rxn42130): H2O [inside] + ATP [inside] + Cystine [outside] => ADP [inside] + Phosphate [inside] + H+ [inside] + Cystine [inside]. EC 7.4.2.k; dG'0 -6.3 +/- 0.1 kcal/mol (eQuilibrator); MetaCyc TRANS-RXN-331, TRANS-RXN0-593
unnamed reaction (rxn45501): H2O [inside] + ATP [inside] + L-Ala-gamma-D-Glu-Dap [outside] => ADP [inside] + Phosphate [inside] + H+ [inside] + L-Ala-gamma-D-Glu-Dap [inside]. EC 7.4.2.f; dG'0 -6.3 +/- 0.1 kcal/mol (eQuilibrator); MetaCyc TRANS-RXN0-268
unnamed reaction (rxn45527): H2O [inside] + ATP [inside] + Peptides-holder [inside] => ADP [inside] + Phosphate [inside] + H+ [inside] + Peptides-holder [outside]. EC 7.4.2.e; dG'0 -6.3 +/- 0.1 kcal/mol (eQuilibrator); MetaCyc 3.6.3.43-RXN